para-methyl-4-methylaminorex
organism not stated, Comparative Toxicogenomics Database, MeSH C000598109

Para-methyl-4-methylaminorex binds to protein:
- HTR2A, HTR2C (PMID 29908239)
